MNXR123049: RXN-9879.c

Reaction: NADH (MNXM10) + H(+) (MNXM1) + 4,5-dichlorobenzene-1,2-diol (MNXM741814) = NAD(+) (MNXM8) + (1R,2S)-3,4-dichlorocyclohexa-3,5-diene-1,2-diol (MNXM9528)
Mass and charge balanced.
EC numbers: 1.3.1.119 (chlorobenzene dihydrodiol dehydrogenase)

The same reaction in each source database:
- MetaCyc RXN-9879: (1R,2S)-3,4-dichlorocyclohexa-3,5-diene-1,2-diol + NAD+ => 4,5-dichlorobenzene-1,2-diol + NADH + H+
- ModelSEED rxn25907 (RXN-9879.c): NAD + 1,2-dichlorobenzene dihydrodiol = NADH + H+ + 3,4-dichlorocatechol
